MNXR173677: carbon monoxide dehydrogenase/acetyl-CoA synthase (CODH/ACS)

Reaction: CO2 (MNXM13) + 2 e(-) (MNXM861) = carbon monoxide(1+) (MNXM726638) + H2O (WATER)
Not balanced or not checked.
Compounds:
- CO2 (MNXM13; chebi:16526), CO2, charge 0, SMILES O=C=O
- e(-) (MNXM861; chebi:10545)
- carbon monoxide(1+) (MNXM726638; chebi:58072), CHO, charge 1, SMILES [H]C#[O+]
- H2O (WATER; mnx:WATER), H2O, charge 0, SMILES [H]O[H]
EC numbers: 1.2.7.4 (anaerobic carbon-monoxide dehydrogenase); 1.2.99.2 (Transferred entry: 1.2.7.4)

The same reaction in each source database:
- ModelSEED rxn16153 (carbon monoxide dehydrogenase/acetyl-CoA synthase (CODH/ACS); R09294): CO2 + 3 H+ + 2 e- = H2O + CO
